Schematic representation summarizing the transforming growth factors-beta (TGFB) receptor complexes and signaling pathway in endothelial cells
The Controversial Role of TGF-β in Neovascular Age-Related Macular Degeneration Pathogenesis. Gian Marco Tosi, et al. Int J Mol Sci. 2018 Nov;19(11):3363. PMC6275040, Figure 1

Schematic representation summarizing the transforming growth factors-beta (TGF-β) receptor complexes and signaling pathway in endothelial cells. The green arrowhead lines represent positive crosstalk interactions and steps. Red flat-ended lines indicate inhibition. In the nucleus, the green arrowhead and red flat-ended lines on the DNA represent activation and inhibition of gene expression, respectively. (a) LAP-TGF-β latent complex. (b) Release of TGF-β from the complex with LAP. (c) TGF-β binding to the heterotetrameric receptor complex. (d) TβRII phosphorylation of type I receptor ALK5. (e) SMAD2/3 phosphorylation by ALK5. (f) SMAD1/5/8 phosphorylation by ALK1. (g) Dimerization of R-SMADs with SMAD4. (h) Translocation of the R-SMAD/SMAD4 complex into the nucleus and binding to regulatory sequences. See text for details.

Candidate Homo sapiens genes, from OCR of the figure and alias matching: LAP, SMOC1, LRG1, SMAD4, SMAD5, SMAD1, SMAD2, SMAD3
